Possible Homo sapiens genes, matched automatically to the figure's text: CD28, PTEN, ZAP70, CDK2, SMAD3, ALB, ITCH

Caption: (A) Direct inhibitory mechanisms over the TCR signalosome are shown. The figure represents PD1-dependent proximal inhibitory mechanisms, which depend on the recruitment of SHP1 and SHP2 phosphatases as shown. These phosphatases inhibit ZAP70 and PI3K activities (blue arrows). Downstream intracellular pathways are also terminated, as exemplified in the figure with ERK and PKCθ. (B) Indirect inhibitory mechanisms over TCR signaling and T cell proliferation are shown through regulation of CK2 expression and activities. On the left, the PI3K-dependent signaling pathway activating CDK2 and inhibiting SMAD3 is shown. Briefly, PIP3 activates AKT leading to production of the ubiquitin ligase SCF that degrades the CDK2 inhibitor Kip1. Activated CDK2 triggers cell cycle progression and inactivates SMAD3 by phosphorylation. These pathways are negatively regulated by the PTEN phosphatase that degrades PIP3. During TCR activation CK2 phosphorylates PTEN with a concomitant decrease in its activities. When PD1 is engaged CK2 expression and activities decrease resulting in active PTEN that eliminates PIP3 shutting off AKT activation. (C) Regulation of TCR surface expression by PD1. PD1 engagement promotes expression of E3 ubiquitin ligases of the CBL family, as shown. As indicated, other ligases may be up-regulated as well. These ubiquitin ligases ubiquitylate TCR chains and PI3K, leading to the removal of TCRs from the T cell surface, possibly by endocytosis. Thus, T cells cannot respond to antigenic stimulation. (D) Metabolic control by PD1. Engaged PD1 alters T cell metabolism from glycolysis to β-oxidation by inhibition of ERK and PI3K-AKT activities. PD1-stimulated T cells would then metabolically resemble long-lived memory T cells.
Paper: PD1 signal transduction pathways in T cells. Hugo Arasanz, et al. Oncotarget. 2017 Aug 1;8(31):51936-51945. PMC5584302, F2
Pathway figure: PD1 signal transduction pathways in T cells
